ketol-acid reductoisomerase (NADP(+))
Rhea reaction RHEA:13493 (part 1 of 3)

Enzyme classification: EC 1.1.1.86, ketol-acid reductoisomerase (NADP(+))
Equation: (2R,3R)-2,3-dihydroxy-3-methylpentanoate + NADP(+) = (S)-2-ethyl-2-hydroxy-3-oxobutanoate + NADPH + H(+)
Left side:
- (2R,3R)-2,3-dihydroxy-3-methylpentanoate: CHEBI:49258; formula C6H11O4, charge -1; SMILES CC[C@@](C)(O)[C@@H](O)C(=O)[O-]
- NADP(+) [NADP(3−)]: CHEBI:58349; formula C21H25N7O17P3, charge -3; SMILES NC(=O)c1ccc[n+]([C@@H]2O[C@H](COP(=O)([O-])OP(=O)([O-])OC[C@H]3O[C@@H](n4cnc5c(N)ncnc54)[C@H](OP(=O)([O-])[O-])[C@@H]3O)[C@@H](O)[C@H]2O)c1
Right side:
- (S)-2-ethyl-2-hydroxy-3-oxobutanoate [(S)-2-acetyl-2-hydroxybutanoate]: CHEBI:49256; formula C6H9O4, charge -1; SMILES CC[C@](O)(C(C)=O)C(=O)[O-]
- NADPH [NADPH(4−)]: CHEBI:57783; formula C21H26N7O17P3, charge -4; SMILES NC(=O)C1=CN([C@@H]2O[C@H](COP(=O)([O-])OP(=O)([O-])OC[C@H]3O[C@@H](n4cnc5c(N)ncnc54)[C@H](OP(=O)([O-])[O-])[C@@H]3O)[C@@H](O)[C@H]2O)C=CC1
- H(+) [hydron]: CHEBI:15378; formula H, charge 1; SMILES [H+]
Reaction SMILES (left to right): CC[C@@](C)(O)[C@@H](O)C(=O)[O-].NC(=O)C1=CC=C[N+]([C@@H]2O[C@H](COP(=O)([O-])OP(=O)([O-])OC[C@H]3O[C@@H](N4C=NC5=C4N=CN=C5N)[C@H](OP(=O)([O-])[O-])[C@@H]3O)[C@@H](O)[C@H]2O)=C1>>CC[C@](O)(C(C)=O)C(=O)[O-].NC(=O)C1=CN([C@@H]2O[C@H](COP(=O)([O-])OP(=O)([O-])OC[C@H]3O[C@@H](N4C=NC5=C4N=CN=C5N)[C@H](OP(=O)([O-])[O-])[C@@H]3O)[C@@H](O)[C@H]2O)C=CC1.[H+]
Status: approved, chemically balanced.
Cross-references: EcoCyc ACETOOHBUTREDUCTOISOM-RXN; MetaCyc ACETOOHBUTREDUCTOISOM-RXN

Enzymes curated in Swiss-Prot (642 proteins, 633 organisms):
- Acaryochloris marina (strain MBIC 11017): ilvC, Ketol-acid reductoisomerase (NADP(+)) (B0CE35; by sequence model)
- Acetivibrio thermocellus (strain ATCC 27405 / DSM 1237 / JCM 9322 / NBRC 103400 / NCIMB 10682 / NRRL B-4536 / VPI 7372) (Clostridium thermocellum): ilvC, Ketol-acid reductoisomerase (NADP(+)) (A3DIE1; by sequence model)
- Acidiphilium cryptum (strain JF-5): ilvC, Ketol-acid reductoisomerase (NADP(+)) (A5G1L8; by sequence model)
- Acidithiobacillus ferrooxidans (strain ATCC 23270 / DSM 14882 / CIP 104768 / NCIMB 8455) (Ferrobacillus ferrooxidans (strain ATCC 23270)): ilvC, Ketol-acid reductoisomerase (NADP(+)) (B7J643; by sequence model)
- Acidithiobacillus ferrooxidans (strain ATCC 53993 / BNL-5-31) (Leptospirillum ferrooxidans (ATCC 53993)): ilvC, Ketol-acid reductoisomerase (NADP(+)) (B5EP52; by sequence model)
- Acidobacterium capsulatum (strain ATCC 51196 / DSM 11244 / BCRC 80197 / JCM 7670 / NBRC 15755 / NCIMB 13165 / 161): ilvC, Ketol-acid reductoisomerase (NADP(+)) (C1F6Z5; by sequence model)
- Acidovorax ebreus (strain TPSY) (Diaphorobacter sp. (strain TPSY)): ilvC, Ketol-acid reductoisomerase (NADP(+)) (B9MA35; by sequence model)
- Acidovorax sp. (strain JS42): ilvC, Ketol-acid reductoisomerase (NADP(+)) (A1W6T4; by sequence model)
- Acinetobacter baumannii (strain AB0057): ilvC, Ketol-acid reductoisomerase (NADP(+)) (B7I5I9; by sequence model)
- Acinetobacter baumannii (strain AB307-0294): ilvC, Ketol-acid reductoisomerase (NADP(+)) (B7H047; by sequence model)
- Acinetobacter baumannii (strain ACICU): ilvC, Ketol-acid reductoisomerase (NADP(+)) (B2HTC8; by sequence model)
- Acinetobacter baumannii (strain ATCC 17978 / DSM 105126 / CIP 53.77 / LMG 1025 / NCDC KC755 / 5377): ilvC, Ketol-acid reductoisomerase (NADP(+)) (A3M254; by sequence model)
- Acinetobacter baumannii (strain AYE): ilvC, Ketol-acid reductoisomerase (NADP(+)) (B0V5G8; by sequence model)
- Acinetobacter baumannii (strain SDF): ilvC, Ketol-acid reductoisomerase (NADP(+)) (B0VKP5; by sequence model)
- Acinetobacter baylyi (strain ATCC 33305 / BD413 / ADP1): ilvC, Ketol-acid reductoisomerase (NADP(+)) (Q6F821; by sequence model)
- Actinobacillus pleuropneumoniae serotype 3 (strain JL03): ilvC, Ketol-acid reductoisomerase (NADP(+)) (B0BTD3; by sequence model)
- Actinobacillus pleuropneumoniae serotype 5b (strain L20): ilvC, Ketol-acid reductoisomerase (NADP(+)) (A3N3E9; by sequence model)
- Actinobacillus succinogenes (strain ATCC 55618 / DSM 22257 / CCUG 43843 / 130Z): ilvC, Ketol-acid reductoisomerase (NADP(+)) (A6VLU1; by sequence model)
- Aeromonas hydrophila subsp. hydrophila (strain ATCC 7966 / DSM 30187 / BCRC 13018 / CCUG 14551 / JCM 1027 / KCTC 2358 / NCIMB 9240 / NCTC 8049): ilvC, Ketol-acid reductoisomerase (NADP(+)) (A0KEM1; by sequence model)
- Aeromonas salmonicida (strain A449): ilvC, Ketol-acid reductoisomerase (NADP(+)) (A4STE2; by sequence model)
- Afipia carboxidovorans (strain ATCC 49405 / DSM 1227 / KCTC 32145 / OM5) (Oligotropha carboxidovorans): ilvC, Ketol-acid reductoisomerase (NADP(+)) (B6JB83; by sequence model)
- Agrobacterium fabrum (strain C58 / ATCC 33970) (Agrobacterium tumefaciens (strain C58)): ilvC, Ketol-acid reductoisomerase (NADP(+)) (Q8UDV0; by sequence model)
- Akkermansia muciniphila (strain ATCC BAA-835 / DSM 22959 / JCM 33894 / BCRC 81048 / CCUG 64013 / CIP 107961 / Muc): ilvC, Ketol-acid reductoisomerase (NADP(+)) (B2URB8; by sequence model)
- Albidiferax ferrireducens (strain ATCC BAA-621 / DSM 15236 / T118) (Rhodoferax ferrireducens): ilvC, Ketol-acid reductoisomerase (NADP(+)) (Q21T70; by sequence model)
- Alcanivorax borkumensis (strain ATCC 700651 / DSM 11573 / NCIMB 13689 / SK2): ilvC, Ketol-acid reductoisomerase (NADP(+)) (Q0VSB5; by sequence model)
- Aliarcobacter butzleri (strain RM4018) (Arcobacter butzleri): ilvC, Ketol-acid reductoisomerase (NADP(+)) (A8ERD8; by sequence model)
- Alicyclobacillus acidocaldarius subsp. acidocaldarius (strain ATCC 27009 / DSM 446 / BCRC 14685 / JCM 5260 / KCTC 1825 / NBRC 15652 / NCIMB 11725 / NRRL B-14509 / 104-IA) (Bacillus acidocaldarius): ilvC, Ketol-acid reductoisomerase (NADP(+)) (C8WR67; by sequence model)
- Aliivibrio fischeri (strain ATCC 700601 / ES114) (Vibrio fischeri): ilvC, Ketol-acid reductoisomerase (NADP(+)) (Q5E1S3; by sequence model)
- Aliivibrio fischeri (strain MJ11) (Vibrio fischeri): ilvC, Ketol-acid reductoisomerase (NADP(+)) (B5FCV4; by sequence model)
- Aliivibrio salmonicida (strain LFI1238) (Vibrio salmonicida (strain LFI1238)): ilvC, Ketol-acid reductoisomerase (NADP(+)) (B6EP33; by sequence model)
- Alkalilimnicola ehrlichii (strain ATCC BAA-1101 / DSM 17681 / MLHE-1): ilvC, Ketol-acid reductoisomerase (NADP(+)) (Q0AB89; by sequence model)
- Alkaliphilus metalliredigens (strain QYMF): ilvC, Ketol-acid reductoisomerase (NADP(+)) (A6TTL2; by sequence model)
- Alteromonas mediterranea (strain DSM 17117 / CIP 110805 / LMG 28347 / Deep ecotype): ilvC, Ketol-acid reductoisomerase (NADP(+)) (B4S1X4; by sequence model)
- Anaeromyxobacter dehalogenans (strain 2CP-C): ilvC, Ketol-acid reductoisomerase (NADP(+)) (Q2IJB7; by sequence model)
- Anaeromyxobacter dehalogenans (strain ATCC BAA-258 / DSM 21875 / 2CP-1): ilvC, Ketol-acid reductoisomerase (NADP(+)) (B8J829; by sequence model)
- Anaeromyxobacter sp. (strain K): ilvC, Ketol-acid reductoisomerase (NADP(+)) (B4UAN4; by sequence model)
- Anoxybacillus flavithermus (strain DSM 21510 / WK1): ilvC, Ketol-acid reductoisomerase (NADP(+)) (B7GH18; by sequence model)
- Aquifex aeolicus (strain VF5): ilvC, Ketol-acid reductoisomerase (NADP(+)) (O67289; by sequence model)
- Arabidopsis thaliana (Mouse-ear cress): At3g58610, Ketol-acid reductoisomerase, chloroplastic (Q05758)
- Aromatoleum aromaticum (strain DSM 19018 / LMG 30748 / EbN1) (Azoarcus sp. (strain EbN1)): ilvC, Ketol-acid reductoisomerase (NADP(+)) (Q5NXP4; by sequence model)
- Arthrobacter sp. (strain FB24): ilvC, Ketol-acid reductoisomerase (NADP(+)) (A0JXZ6; by sequence model)
- Azoarcus olearius: ilvC, Ketol-acid reductoisomerase (NADP(+)) (A1KAB7; by sequence model)
- Azorhizobium caulinodans (strain ATCC 43989 / DSM 5975 / JCM 20966 / LMG 6465 / NBRC 14845 / NCIMB 13405 / ORS 571): ilvC, Ketol-acid reductoisomerase (NADP(+)) (A8I679; by sequence model)
- Azotobacter vinelandii (strain DJ / ATCC BAA-1303): ilvC, Ketol-acid reductoisomerase (NADP(+)) (C1DFH7; by sequence model)
- Bacillus anthracis: ilvC2, Ketol-acid reductoisomerase (NADP(+)) 2 (Q81S27; by sequence model); ilvC1, Ketol-acid reductoisomerase (NADP(+)) 1 (Q81T69; by sequence model)
- Bacillus cereus (strain ATCC 10987 / NRS 248): ilvC2, Ketol-acid reductoisomerase (NADP(+)) 2 (Q73A47; by sequence model); ilvC1, Ketol-acid reductoisomerase (NADP(+)) 1 (Q73BA1; by sequence model)
- Bacillus cereus (strain ATCC 14579 / DSM 31 / CCUG 7414 / JCM 2152 / NBRC 15305 / NCIMB 9373 / NCTC 2599 / NRRL B-3711): ilvC2, Ketol-acid reductoisomerase (NADP(+)) 2 (Q81F27; by sequence model); ilvC1, Ketol-acid reductoisomerase (NADP(+)) 1 (Q81G13; by sequence model)
- Bacillus cereus (strain ZK / E33L): ilvC2, Ketol-acid reductoisomerase (NADP(+)) 2 (Q63CV4; by sequence model); ilvC1, Ketol-acid reductoisomerase (NADP(+)) 1 (Q63DX9; by sequence model)
- Bacillus cytotoxicus (strain DSM 22905 / CIP 110041 / 391-98 / NVH 391-98): ilvC, Ketol-acid reductoisomerase (NADP(+)) (A7GMU0; by sequence model)
- Bacillus licheniformis (strain ATCC 14580 / DSM 13 / JCM 2505 / CCUG 7422 / NBRC 12200 / NCIMB 9375 / NCTC 10341 / NRRL NRS-1264 / Gibson 46): ilvC, Ketol-acid reductoisomerase (NADP(+)) (Q65GI7; by sequence model)
- Bacillus pumilus (strain SAFR-032): ilvC, Ketol-acid reductoisomerase (NADP(+)) (A8FFW6; by sequence model)
- Bacillus subtilis (strain 168): ilvC, Ketol-acid reductoisomerase (NADP(+)) (P37253; by sequence model)
- Bacillus thuringiensis subsp. konkukian (strain 97-27): ilvC2, Ketol-acid reductoisomerase (NADP(+)) 2 (Q6HKA1; by sequence model); ilvC1, Ketol-acid reductoisomerase (NADP(+)) 1 (Q6HLF4; by sequence model)
- Bacillus velezensis (strain DSM 23117 / BGSC 10A6 / LMG 26770 / FZB42) (Bacillus amyloliquefaciens subsp. plantarum): ilvC, Ketol-acid reductoisomerase (NADP(+)) (A7Z7B9; by sequence model)
- Bartonella bacilliformis (strain ATCC 35685 / KC583 / Herrer 020/F12,63): ilvC, Ketol-acid reductoisomerase (NADP(+)) (A1UT97; by sequence model)
- Bartonella henselae (strain ATCC 49882 / DSM 28221 / CCUG 30454 / Houston 1) (Rochalimaea henselae): ilvC, Ketol-acid reductoisomerase (NADP(+)) (Q6G2T6; by sequence model)
- Bartonella quintana (strain Toulouse) (Rochalimaea quintana): ilvC, Ketol-acid reductoisomerase (NADP(+)) (Q6FZ98; by sequence model)
- Bartonella tribocorum (strain DSM 28219 / CCUG 45778 / CIP 105476 / IBS 506): ilvC, Ketol-acid reductoisomerase (NADP(+)) (A9IW67; by sequence model)
- Beijerinckia indica subsp. indica (strain ATCC 9039 / DSM 1715 / NCIMB 8712): ilvC, Ketol-acid reductoisomerase (NADP(+)) (B2IHY4; by sequence model)
- Beutenbergia cavernae (strain ATCC BAA-8 / DSM 12333 / CCUG 43141 / JCM 11478 / NBRC 16432 / NCIMB 13614 / HKI 0122): ilvC, Ketol-acid reductoisomerase (NADP(+)) (C5C2I2; by sequence model)
- Bifidobacterium animalis subsp. lactis (strain AD011): ilvC, Ketol-acid reductoisomerase (NADP(+)) (B8DVE0; by sequence model)
- Bifidobacterium longum (strain NCC 2705): ilvC2, Ketol-acid reductoisomerase (NADP(+)) 2 (Q8G6V1; by sequence model); ilvC1, Ketol-acid reductoisomerase (NADP(+)) 1 (Q8G6V2; by sequence model)
- Blochmanniella floridana: ilvC, Ketol-acid reductoisomerase (NADP(+)) (Q7VRM0; by sequence model)
- Blochmanniella pennsylvanica (strain BPEN): ilvC, Ketol-acid reductoisomerase (NADP(+)) (Q491Z2; by sequence model)
- Bordetella avium (strain 197N): ilvC, Ketol-acid reductoisomerase (NADP(+)) (Q2KWH7; by sequence model)
- Bordetella bronchiseptica (strain ATCC BAA-588 / NCTC 13252 / RB50) (Alcaligenes bronchisepticus): ilvC, Ketol-acid reductoisomerase (NADP(+)) (Q7WCP6; by sequence model)
- Bordetella parapertussis (strain 12822 / ATCC BAA-587 / NCTC 13253): ilvC, Ketol-acid reductoisomerase (NADP(+)) (Q7W566; by sequence model)
- Bordetella pertussis (strain Tohama I / ATCC BAA-589 / NCTC 13251): ilvC, Ketol-acid reductoisomerase (NADP(+)) (Q7VZU4; by sequence model)
- Bordetella petrii (strain ATCC BAA-461 / DSM 12804 / CCUG 43448 / CIP 107267 / Se-1111R): ilvC, Ketol-acid reductoisomerase (NADP(+)) (A9IGJ3; by sequence model)
- Brachyspira hyodysenteriae (strain ATCC 49526 / WA1): ilvC, Ketol-acid reductoisomerase (NADP(+)) (C0R090; by sequence model)
- Bradyrhizobium diazoefficiens (strain JCM 10833 / BCRC 13528 / IAM 13628 / NBRC 14792 / USDA 110): ilvC, Ketol-acid reductoisomerase (NADP(+)) (Q89G50; by sequence model)
- Bradyrhizobium sp. (strain BTAi1 / ATCC BAA-1182): ilvC, Ketol-acid reductoisomerase (NADP(+)) (A5EPB5; by sequence model)
- Bradyrhizobium sp. (strain ORS 278): ilvC, Ketol-acid reductoisomerase (NADP(+)) (A4YZA6; by sequence model)
- Brevibacillus brevis (strain 47 / JCM 6285 / NBRC 100599): ilvC, Ketol-acid reductoisomerase (NADP(+)) (C0Z9C7; by sequence model)
- Brucella abortus (strain 2308): ilvC, Ketol-acid reductoisomerase (NADP(+)) (Q2YQN2; by sequence model)
- Brucella abortus (strain S19): ilvC, Ketol-acid reductoisomerase (NADP(+)) (B2S6K5; by sequence model)
- Brucella abortus biovar 1 (strain 9-941): ilvC, Ketol-acid reductoisomerase (NADP(+)) (Q57CC7; by sequence model)
- Brucella anthropi (strain ATCC 49188 / DSM 6882 / CCUG 24695 / JCM 21032 / LMG 3331 / NBRC 15819 / NCTC 12168 / Alc 37) (Ochrobactrum anthropi): ilvC, Ketol-acid reductoisomerase (NADP(+)) (A6WZX5; by sequence model)
- Brucella canis (strain ATCC 23365 / NCTC 10854 / RM-666): ilvC, Ketol-acid reductoisomerase (NADP(+)) (A9M637; by sequence model)
- Brucella melitensis biotype 1 (strain ATCC 23456 / CCUG 17765 / NCTC 10094 / 16M): ilvC, Ketol-acid reductoisomerase (NADP(+)) (Q8YI21; by sequence model)
- Brucella melitensis biotype 2 (strain ATCC 23457): ilvC, Ketol-acid reductoisomerase (NADP(+)) (C0RE20; by sequence model)
- Brucella ovis (strain ATCC 25840 / 63/290 / NCTC 10512): ilvC, Ketol-acid reductoisomerase (NADP(+)) (A5VRC9; by sequence model)
- Brucella suis (strain ATCC 23445 / NCTC 10510): ilvC, Ketol-acid reductoisomerase (NADP(+)) (B0CHG8; by sequence model)
- Brucella suis biovar 1 (strain 1330): ilvC, Ketol-acid reductoisomerase (NADP(+)) (Q8FZU1; by sequence model)
- Buchnera aphidicola subsp. Acyrthosiphon pisum (strain 5A): ilvC, Ketol-acid reductoisomerase (NADP(+)) (B8D8F7; by sequence model)
- Buchnera aphidicola subsp. Acyrthosiphon pisum (strain APS) (Acyrthosiphon pisum symbiotic bacterium): ilvC, Ketol-acid reductoisomerase (NADP(+)) (P57655; by sequence model)
- Buchnera aphidicola subsp. Acyrthosiphon pisum (strain Tuc7): ilvC, Ketol-acid reductoisomerase (NADP(+)) (B8D8B4; by sequence model)
- Buchnera aphidicola subsp. Baizongia pistaciae (strain Bp): ilvC, Ketol-acid reductoisomerase (NADP(+)) (Q89A20; by sequence model)
- Buchnera aphidicola subsp. Diuraphis noxia: ilvC, Ketol-acid reductoisomerase (NADP(+)) (Q9RQ55; by sequence model)
- Buchnera aphidicola subsp. Macrosiphoniella ludovicianae: ilvC, Ketol-acid reductoisomerase (NADP(+)) (Q9AQ96; by similarity)
- Buchnera aphidicola subsp. Melaphis rhois: ilvC, Ketol-acid reductoisomerase (NADP(+)) (Q9RQ47; by sequence model)
- Buchnera aphidicola subsp. Schizaphis graminum (strain Sg): ilvC, Ketol-acid reductoisomerase (NADP(+)) (O51888; by sequence model)
- Buchnera aphidicola subsp. Schlechtendalia chinensis: ilvC, Ketol-acid reductoisomerase (NADP(+)) (Q9RQ51; by sequence model)
- Buchnera aphidicola subsp. Uroleucon ambrosiae: ilvC, Ketol-acid reductoisomerase (NADP(+)) (Q9AQA0; by similarity)
- Buchnera aphidicola subsp. Uroleucon erigeronensis: ilvC, Ketol-acid reductoisomerase (NADP(+)) (Q9AQ97; by similarity)
- Buchnera aphidicola subsp. Uroleucon rurale: ilvC, Ketol-acid reductoisomerase (NADP(+)) (Q9AQ98; by similarity)
- Buchnera aphidicola subsp. Uroleucon sonchi: ilvC, Ketol-acid reductoisomerase (NADP(+)) (Q9AQ99; by similarity)
- Burkholderia ambifaria (strain ATCC BAA-244 / DSM 16087 / CCUG 44356 / LMG 19182 / AMMD) (Burkholderia cepacia (strain AMMD)): ilvC, Ketol-acid reductoisomerase (NADP(+)) (Q0BDB6; by sequence model)
- Burkholderia ambifaria (strain MC40-6): ilvC, Ketol-acid reductoisomerase (NADP(+)) (B1YTS0; by sequence model)
- Burkholderia cenocepacia (strain ATCC BAA-245 / DSM 16553 / LMG 16656 / NCTC 13227 / J2315 / CF5610) (Burkholderia cepacia (strain J2315)): ilvC, Ketol-acid reductoisomerase (NADP(+)) (B4E5N5; by sequence model)
- Burkholderia cenocepacia (strain HI2424): ilvC, Ketol-acid reductoisomerase (NADP(+)) (A0K937; by sequence model)
- Burkholderia lata (strain ATCC 17760 / DSM 23089 / LMG 22485 / NCIMB 9086 / R18194 / 383): ilvC, Ketol-acid reductoisomerase (NADP(+)) (Q39ED2; by sequence model)
- Burkholderia mallei (strain ATCC 23344): ilvC, Ketol-acid reductoisomerase (NADP(+)) (Q62IM0; by sequence model)
- Burkholderia mallei (strain NCTC 10229): ilvC, Ketol-acid reductoisomerase (NADP(+)) (A2S472; by sequence model)
- Burkholderia mallei (strain NCTC 10247): ilvC, Ketol-acid reductoisomerase (NADP(+)) (A3MI87; by sequence model)
- Burkholderia mallei (strain SAVP1): ilvC, Ketol-acid reductoisomerase (NADP(+)) (A1V2K2; by sequence model)
- Burkholderia multivorans (strain ATCC 17616 / 249): ilvC, Ketol-acid reductoisomerase (NADP(+)) (A9AJN1; by sequence model)
- Burkholderia orbicola (strain AU 1054): ilvC, Ketol-acid reductoisomerase (NADP(+)) (Q1BUZ9; by sequence model)
- Burkholderia orbicola (strain MC0-3): ilvC, Ketol-acid reductoisomerase (NADP(+)) (B1JVQ4; by sequence model)
- Burkholderia pseudomallei (strain 1106a): ilvC, Ketol-acid reductoisomerase (NADP(+)) (A3NT91; by sequence model)
- Burkholderia pseudomallei (strain 1710b): ilvC, Ketol-acid reductoisomerase (NADP(+)) (Q3JUC2; by sequence model)
- Burkholderia pseudomallei (strain 668): ilvC, Ketol-acid reductoisomerase (NADP(+)) (A3N7K4; by sequence model)
- Burkholderia pseudomallei (strain K96243): ilvC, Ketol-acid reductoisomerase (NADP(+)) (Q63VP6; by sequence model)
- Burkholderia thailandensis (strain ATCC 700388 / DSM 13276 / CCUG 48851 / CIP 106301 / E264): ilvC, Ketol-acid reductoisomerase (NADP(+)) (Q2SZP8; by sequence model)
- Burkholderia vietnamiensis (strain G4 / LMG 22486) (Burkholderia cepacia (strain R1808)): ilvC, Ketol-acid reductoisomerase (NADP(+)) (A4JGE3; by sequence model)
- Caldanaerobacter subterraneus subsp. tengcongensis (strain DSM 15242 / JCM 11007 / NBRC 100824 / MB4) (Thermoanaerobacter tengcongensis): ilvC, Ketol-acid reductoisomerase (NADP(+)) (Q8RDK4; by sequence model)
- Caldicellulosiruptor bescii (strain ATCC BAA-1888 / DSM 6725 / KCTC 15123 / Z-1320) (Anaerocellum thermophilum): ilvC, Ketol-acid reductoisomerase (NADP(+)) (B9MNV1; by sequence model)
- Caldicellulosiruptor saccharolyticus (strain ATCC 43494 / DSM 8903 / Tp8T 6331): ilvC, Ketol-acid reductoisomerase (NADP(+)) (A4XIL7; by sequence model)
- Caldivirga maquilingensis (strain ATCC 700844 / DSM 13496 / JCM 10307 / IC-167): ilvC, Ketol-acid reductoisomerase (NADP(+)) (A8MDY9; by sequence model)
- Campylobacter concisus (strain 13826): ilvC, Ketol-acid reductoisomerase (NADP(+)) (A7ZEF1; by sequence model)
- Campylobacter curvus (strain 525.92): ilvC, Ketol-acid reductoisomerase (NADP(+)) (A7GXQ8; by sequence model)
- Campylobacter fetus subsp. fetus (strain 82-40): ilvC, Ketol-acid reductoisomerase (NADP(+)) (A0RQ02; by sequence model)
- Campylobacter hominis (strain ATCC BAA-381 / DSM 21671 / CCUG 45161 / LMG 19568 / NCTC 13146 / CH001A): ilvC, Ketol-acid reductoisomerase (NADP(+)) (A7I0D4; by sequence model)
- Campylobacter jejuni (strain RM1221): ilvC, Ketol-acid reductoisomerase (NADP(+)) (Q5HVD9; by sequence model)
- Campylobacter jejuni subsp. doylei (strain ATCC BAA-1458 / RM4099 / 269.97): ilvC, Ketol-acid reductoisomerase (NADP(+)) (A7H4H9; by sequence model)
- Campylobacter jejuni subsp. jejuni serotype O:2 (strain ATCC 700819 / NCTC 11168): ilvC, Ketol-acid reductoisomerase (NADP(+)) (Q9PHN5; by sequence model)
- Campylobacter jejuni subsp. jejuni serotype O:23/36 (strain 81-176): ilvC, Ketol-acid reductoisomerase (NADP(+)) (A1VYZ2; by sequence model)
- Campylobacter jejuni subsp. jejuni serotype O:6 (strain 81116 / NCTC 11828): ilvC, Ketol-acid reductoisomerase (NADP(+)) (A8FL53; by sequence model)
- Campylobacter lari (strain RM2100 / D67 / ATCC BAA-1060): ilvC, Ketol-acid reductoisomerase (NADP(+)) (B9KCI3; by sequence model)
- Carboxydothermus hydrogenoformans (strain ATCC BAA-161 / DSM 6008 / Z-2901): ilvC, Ketol-acid reductoisomerase (NADP(+)) (Q3AEQ7; by sequence model)
- Caulobacter sp. (strain K31): ilvC, Ketol-acid reductoisomerase (NADP(+)) (B0T4Y1; by sequence model)
- Caulobacter vibrioides (strain ATCC 19089 / CIP 103742 / CB 15) (Caulobacter crescentus): ilvC, Ketol-acid reductoisomerase (NADP(+)) (Q9A6H4; by sequence model)
- Caulobacter vibrioides (strain NA1000 / CB15N) (Caulobacter crescentus): ilvC, Ketol-acid reductoisomerase (NADP(+)) (B8GXW2; by sequence model)
- Cellvibrio japonicus (strain Ueda107) (Pseudomonas fluorescens subsp. cellulosa): ilvC, Ketol-acid reductoisomerase (NADP(+)) (B3PK17; by sequence model)
- Cenarchaeum symbiosum (strain A): ilvC, Ketol-acid reductoisomerase (NADP(+)) (A0RXE1; by sequence model)
- Cereibacter sphaeroides (strain ATCC 17023 / DSM 158 / JCM 6121 / CCUG 31486 / LMG 2827 / NBRC 12203 / NCIMB 8253 / ATH 2.4.1.) (Rhodobacter sphaeroides): ilvC, Ketol-acid reductoisomerase (NADP(+)) (Q3J5C0; by sequence model)
- Cereibacter sphaeroides (strain ATCC 17025 / ATH 2.4.3) (Rhodobacter sphaeroides): ilvC, Ketol-acid reductoisomerase (NADP(+)) (A4WQ93; by sequence model)
- Cereibacter sphaeroides (strain ATCC 17029 / ATH 2.4.9) (Rhodobacter sphaeroides): ilvC, Ketol-acid reductoisomerase (NADP(+)) (A3PH14; by sequence model)
- Cereibacter sphaeroides (strain KD131 / KCTC 12085) (Rhodobacter sphaeroides): ilvC, Ketol-acid reductoisomerase (NADP(+)) (B9KM37; by sequence model)
- Chelativorans sp. (strain BNC1): ilvC, Ketol-acid reductoisomerase (NADP(+)) (Q11I83; by sequence model)
- Chlorobaculum tepidum (strain ATCC 49652 / DSM 12025 / NBRC 103806 / TLS) (Chlorobium tepidum): ilvC, Ketol-acid reductoisomerase (NADP(+)) (Q8KER7; by sequence model)
- Chlorobium chlorochromatii (strain CaD3): ilvC, Ketol-acid reductoisomerase (NADP(+)) (Q3APC3; by sequence model)
- Chlorobium limicola (strain DSM 245 / NBRC 103803 / 6330): ilvC, Ketol-acid reductoisomerase (NADP(+)) (B3EHP0; by sequence model)
- Chlorobium luteolum (strain DSM 273 / BCRC 81028 / 2530) (Pelodictyon luteolum): ilvC, Ketol-acid reductoisomerase (NADP(+)) (Q3B594; by sequence model)
- Chlorobium phaeobacteroides (strain BS1): ilvC, Ketol-acid reductoisomerase (NADP(+)) (B3EKV1; by sequence model)
- Chlorobium phaeobacteroides (strain DSM 266 / SMG 266 / 2430): ilvC, Ketol-acid reductoisomerase (NADP(+)) (A1BES5; by sequence model)
- Chlorobium phaeovibrioides (strain DSM 265 / 1930) (Prosthecochloris vibrioformis (strain DSM 265)): ilvC, Ketol-acid reductoisomerase (NADP(+)) (A4SFC5; by sequence model)
- Chloroflexus aggregans (strain MD-66 / DSM 9485): ilvC, Ketol-acid reductoisomerase (NADP(+)) (B8G7X1; by sequence model)
- Chloroflexus aurantiacus (strain ATCC 29364 / DSM 637 / Y-400-fl): ilvC, Ketol-acid reductoisomerase (NADP(+)) (B9LGM7; by sequence model)
- Chloroflexus aurantiacus (strain ATCC 29366 / DSM 635 / J-10-fl): ilvC, Ketol-acid reductoisomerase (NADP(+)) (A9WC26; by sequence model)
- Chloroherpeton thalassium (strain ATCC 35110 / GB-78): ilvC, Ketol-acid reductoisomerase (NADP(+)) (B3QSP0; by sequence model)
- Christiangramia forsetii (strain DSM 17595 / CGMCC 1.15422 / KT0803) (Gramella forsetii): ilvC, Ketol-acid reductoisomerase (NADP(+)) (A0M380; by sequence model)
- Chromobacterium violaceum (strain ATCC 12472 / DSM 30191 / JCM 1249 / CCUG 213 / NBRC 12614 / NCIMB 9131 / NCTC 9757 / MK): ilvC, Ketol-acid reductoisomerase (NADP(+)) (Q7P0H9; by sequence model)
- Chromohalobacter israelensis (strain ATCC BAA-138 / DSM 3043 / CIP 106854 / NCIMB 13768 / 1H11) (Chromohalobacter salexigens): ilvC, Ketol-acid reductoisomerase (NADP(+)) (Q1R092; by sequence model)
- Citrobacter koseri (strain ATCC BAA-895 / CDC 4225-83 / SGSC4696): ilvC, Ketol-acid reductoisomerase (NADP(+)) (A8ACS4; by sequence model)
- Clavibacter michiganensis subsp. michiganensis (strain NCPPB 382): ilvC, Ketol-acid reductoisomerase (NADP(+)) (A5CPY6; by sequence model)
- Clavibacter sepedonicus (Clavibacter michiganensis subsp. sepedonicus): ilvC, Ketol-acid reductoisomerase (NADP(+)) (B0RIN6; by sequence model)
- Clostridioides difficile (strain 630) (Peptoclostridium difficile): ilvC, Ketol-acid reductoisomerase (NADP(+)) (Q18C83; by sequence model)
- Clostridium acetobutylicum (strain ATCC 824 / DSM 792 / JCM 1419 / IAM 19013 / LMG 5710 / NBRC 13948 / NRRL B-527 / VKM B-1787 / 2291 / W): ilvC, Ketol-acid reductoisomerase (NADP(+)) (Q97MV0; by sequence model)
- Clostridium beijerinckii (strain ATCC 51743 / NCIMB 8052) (Clostridium acetobutylicum): ilvC, Ketol-acid reductoisomerase (NADP(+)) (A6LPX8; by sequence model)
- Clostridium botulinum (strain Alaska E43 / Type E3): ilvC, Ketol-acid reductoisomerase (NADP(+)) (B2UYT8; by sequence model)
- Clostridium botulinum (strain Eklund 17B / Type B): ilvC, Ketol-acid reductoisomerase (NADP(+)) (B2TIR4; by sequence model)
- Clostridium novyi (strain NT): ilvC, Ketol-acid reductoisomerase (NADP(+)) (A0Q0E9; by sequence model)
- Colwellia psychrerythraea (strain 34H / ATCC BAA-681) (Vibrio psychroerythus): ilvC, Ketol-acid reductoisomerase (NADP(+)) (Q47UP4; by sequence model)
- Corynebacterium aurimucosum (strain ATCC 700975 / DSM 44827 / CIP 107346 / CN-1) (Corynebacterium nigricans): ilvC, Ketol-acid reductoisomerase (NADP(+)) (C3PFX1; by sequence model)
- Corynebacterium diphtheriae (strain ATCC 700971 / NCTC 13129 / Biotype gravis): ilvC, Ketol-acid reductoisomerase (NADP(+)) (Q6NHN2; by sequence model)
- Corynebacterium efficiens (strain DSM 44549 / YS-314 / AJ 12310 / JCM 11189 / NBRC 100395): ilvC, Ketol-acid reductoisomerase (NADP(+)) (Q8FPX1; by sequence model)
- Corynebacterium glutamicum (strain ATCC 13032 / DSM 20300 / JCM 1318 / BCRC 11384 / CCUG 27702 / LMG 3730 / NBRC 12168 / NCIMB 10025 / NRRL B-2784 / 534): ilvC, Ketol-acid reductoisomerase (NADP(+)) (Q57179; by sequence model)
- Corynebacterium glutamicum (strain R): ilvC, Ketol-acid reductoisomerase (NADP(+)) (A4QDN4; by sequence model)
- Corynebacterium jeikeium (strain K411): ilvC, Ketol-acid reductoisomerase (NADP(+)) (Q4JUN9; by sequence model)
- Corynebacterium kroppenstedtii (strain DSM 44385 / JCM 11950 / CIP 105744 / CCUG 35717): ilvC, Ketol-acid reductoisomerase (NADP(+)) (C4LJH6; by sequence model)
- Corynebacterium urealyticum (strain ATCC 43042 / DSM 7109): ilvC, Ketol-acid reductoisomerase (NADP(+)) (B1VG26; by sequence model)
- Crocosphaera subtropica (strain ATCC 51142 / BH68) (Cyanothece sp. (strain ATCC 51142)): ilvC, Ketol-acid reductoisomerase (NADP(+)) (B1WNP1; by sequence model)
- Cronobacter sakazakii (strain ATCC BAA-894) (Enterobacter sakazakii): ilvC, Ketol-acid reductoisomerase (NADP(+)) (A7MQH1; by sequence model)
- Cupriavidus metallidurans (strain ATCC 43123 / DSM 2839 / NBRC 102507 / CH34) (Ralstonia metallidurans): ilvC, Ketol-acid reductoisomerase (NADP(+)) (Q1LPX7; by sequence model)
- Cupriavidus necator (strain ATCC 17699 / DSM 428 / KCTC 22496 / NCIMB 10442 / H16 / Stanier 337) (Ralstonia eutropha): ilvC, Ketol-acid reductoisomerase (NADP(+)) (Q0KCU2; by sequence model)
- Cupriavidus pinatubonensis (strain JMP 134 / LMG 1197) (Cupriavidus necator (strain JMP 134)): ilvC, Ketol-acid reductoisomerase (NADP(+)) (Q473V5; by sequence model)
- Cupriavidus taiwanensis (strain DSM 17343 / BCRC 17206 / CCUG 44338 / CIP 107171 / LMG 19424 / R1) (Ralstonia taiwanensis (strain LMG 19424)): ilvC, Ketol-acid reductoisomerase (NADP(+)) (B3R3V4; by sequence model)
- Cutibacterium acnes (strain DSM 16379 / KPA171202) (Propionibacterium acnes): ilvC, Ketol-acid reductoisomerase (NADP(+)) (Q6A7Z2; by sequence model)
- Cyanothece sp. (strain PCC 7425 / ATCC 29141): ilvC, Ketol-acid reductoisomerase (NADP(+)) (B8HNI6; by sequence model)
- Cytophaga hutchinsonii (strain ATCC 33406 / DSM 1761 / CIP 103989 / NBRC 15051 / NCIMB 9469 / D465): ilvC, Ketol-acid reductoisomerase (NADP(+)) (Q11VZ3; by sequence model)
- Dechloromonas aromatica (strain RCB): ilvC, Ketol-acid reductoisomerase (NADP(+)) (Q47BH8; by sequence model)
- Dehalococcoides mccartyi (strain ATCC BAA-2100 / JCM 16839 / KCTC 5957 / BAV1): ilvC, Ketol-acid reductoisomerase (NADP(+)) (A5FR44; by sequence model)
- Dehalococcoides mccartyi (strain ATCC BAA-2266 / KCTC 15142 / 195) (Dehalococcoides ethenogenes (strain 195)): ilvC, Ketol-acid reductoisomerase (NADP(+)) (Q3Z891; by sequence model)
- Dehalococcoides mccartyi (strain CBDB1): ilvC, Ketol-acid reductoisomerase (NADP(+)) (Q3ZXI2; by sequence model)
- Deinococcus deserti (strain DSM 17065 / CIP 109153 / LMG 22923 / VCD115): ilvC, Ketol-acid reductoisomerase (NADP(+)) (C1CWT7; by sequence model)
- Deinococcus geothermalis (strain DSM 11300 / CIP 105573 / AG-3a): ilvC, Ketol-acid reductoisomerase (NADP(+)) (Q1J0T2; by sequence model)
- Deinococcus radiodurans (strain ATCC 13939 / DSM 20539 / JCM 16871 / CCUG 27074 / LMG 4051 / NBRC 15346 / NCIMB 9279 / VKM B-1422 / R1): ilvC, Ketol-acid reductoisomerase (NADP(+)) (Q9RU74; by sequence model)
- Delftia acidovorans (strain DSM 14801 / SPH-1): ilvC, Ketol-acid reductoisomerase (NADP(+)) (A9BME9; by sequence model)
- Desulfitobacterium hafniense (strain DSM 10664 / DCB-2): ilvC, Ketol-acid reductoisomerase (NADP(+)) (B8FU98; by sequence model)
- Desulfitobacterium hafniense (strain Y51): ilvC, Ketol-acid reductoisomerase (NADP(+)) (Q24XT5; by sequence model)
- Desulforamulus reducens (strain ATCC BAA-1160 / DSM 100696 / MI-1) (Desulfotomaculum reducens): ilvC, Ketol-acid reductoisomerase (NADP(+)) (A4J179; by sequence model)
- Desulfovibrio desulfuricans (strain ATCC 27774 / DSM 6949 / MB): ilvC, Ketol-acid reductoisomerase (NADP(+)) (B8J2E2; by sequence model)
- Dictyoglomus thermophilum (strain ATCC 35947 / DSM 3960 / H-6-12): ilvC, Ketol-acid reductoisomerase (NADP(+)) (B5YEF3; by sequence model)
- Dictyoglomus turgidum (strain DSM 6724 / Z-1310): ilvC, Ketol-acid reductoisomerase (NADP(+)) (B8E2W8; by sequence model)
- Dinoroseobacter shibae (strain DSM 16493 / NCIMB 14021 / DFL 12): ilvC, Ketol-acid reductoisomerase (NADP(+)) (A8LS39; by sequence model)
- Ectopseudomonas mendocina (strain ymp) (Pseudomonas mendocina): ilvC, Ketol-acid reductoisomerase (NADP(+)) (A4XR11; by sequence model)
- Edwardsiella ictaluri (strain 93-146): ilvC, Ketol-acid reductoisomerase (NADP(+)) (C5BBA8; by sequence model)
- Enterobacter sp. (strain 638): ilvC, Ketol-acid reductoisomerase (NADP(+)) (A4WG34; by sequence model)
- Erwinia tasmaniensis (strain DSM 17950 / CFBP 7177 / CIP 109463 / NCPPB 4357 / Et1/99): ilvC, Ketol-acid reductoisomerase (NADP(+)) (B2VG69; by sequence model)
- Erythrobacter litoralis (strain HTCC2594): ilvC, Ketol-acid reductoisomerase (NADP(+)) (Q2NAU8; by sequence model)
- Escherichia coli (strain 55989 / EAEC): ilvC, Ketol-acid reductoisomerase (NADP(+)) (B7L8B5; by sequence model)
- Escherichia coli (strain ATCC 8739 / DSM 1576 / NBRC 3972 / NCIMB 8545 / WDCM 00012 / Crooks): ilvC, Ketol-acid reductoisomerase (NADP(+)) (B1IWC4; by sequence model)
